Reaction: Phosphatidyl ethanolamine(plasmodium,C20:4,C20:4) (MNXM1093928) + CO2 (MNXM13) = Phosphatidyl serine(plasmodium,C20:4,C20:4) (MNXM1094060)
Not balanced or not checked.
Compounds:
- Phosphatidyl ethanolamine(plasmodium,C20:4,C20:4) (MNXM1093928; biggM:pe_pf_20_4_20_4)
- CO2 (MNXM13; chebi:16526), CO2, charge 0, SMILES O=C=O
- Phosphatidyl serine(plasmodium,C20:4,C20:4) (MNXM1094060; biggM:ps_pf_20_4_20_4)

The same reaction in each source database:
- BiGG: CO2 CO2 + Phosphatidyl ethanolamine(plasmodium,C20:4,C20:4) = H+ + Phosphatidyl serine(plasmodium,C20:4,C20:4)

Names: Phosphatidylserine decarboxylase(C20:4,C20:4)

Source identifiers: BiGG PSD_20_4_20_4
MetaNetX MNXR162374
